Organism: Pseudomonas aeruginosa PAO1
Location: Periplasmic
General function: transport, oligopeptide transport
Specific function: transporter activity, oligopeptide transporter activity

Gene Ontology:
Function: transporter activity; oligopeptide transporter activity
Process: transport; oligopeptide transport

Protein: NppA1 probable solute-binding protein (nppA1, PA1811); also called oppA